probable short-chain dehydrogenase (PA3128); also called ygfF

Organism: Pseudomonas aeruginosa PAO1
Location: Cytoplasmic
General function: metabolic process
Specific function: oxidoreductase activity

Gene Ontology
Function: oxidoreductase activity
Process: metabolic process